# PCNA-p21 complex

Organism: Homo sapiens
Source: CORUM
Purification: x-ray crystallography
Reference: PMID 8861913

Subunits (2):
- CDKN1A (cyclin dependent kinase inhibitor 1A): Cyclin-dependent kinase inhibitor 1; 3 copies
- PCNA (proliferating cell nuclear antigen): Proliferating cell nuclear antigen; 3 copies

Functions: cell cycle checkpoint signaling; nucleus
